MNXR150569: costunolide synthase

Reaction: germacra-1(10),4,11(13)-trien-12-oate + a reduced flavin + O2 = an oxidized flavin + (+)-costunolide + 2 H2O
Not balanced or not checked.
EC numbers: 1.14.14.150 (costunolide synthase)

The same reaction in each source database:
- MetaCyc RXN-8971: germacra-1(10),4,11(13)-trien-12-oate + dioxygen + a reduced [NADPH-hemoprotein reductase] + H+ => (+)-costunolide (12,6alpha) + 2 H2O + an oxidized [NADPH-hemoprotein reductase]
